EC 1.1.1.374: UDP-N-acetylglucosamine 3-dehydrogenase (BRENDA)
Reaction: UDP-N-acetyl-alpha-D-glucosamine + NAD+ = UDP-2-acetamido-3-dehydro-2-deoxy-alpha-D-glucopyranose + NADH + H+
Class: Oxidoreductases > Acting on the CH-OH group of donors > With NAD+ or NADP+ as acceptor
Synonyms: MMP0352
MetaCyc pathways: UDP-3-acetamido-2-amino-2,3-dideoxy-alpha-D-glucopyranose biosynthesis

Namboori, S.C.; Graham, D.E. Enzymatic analysis of uridine diphosphate N-acetyl-D-glucosamine (2008), Anal. Biochem., 381, 94-100.
Organisms: Methanococcus maripaludis
Protein: MMP0352 (Q6M0B9)
Natural substrates and products: UDP-N-acetyl-alpha-D-glucosamine + NAD+ -> UDP-2-acetamido-3-dehydro-2-deoxy-alpha-D-glucopyranose + NADH + H+ (the enzyme is involved in the biosynthesis of glycan component sugars)
Substrates and products: UDP-N-acetyl-alpha-D-glucosamine + NAD+ -> UDP-2-acetamido-3-dehydro-2-deoxy-alpha-D-glucopyranose + NADH + H+ (no activity is detected when NAD+ is replaced with NADP+. The MMP0352 protein does not catalyze the oxidation of the substrate analogs UDPGlc, UDPGalNAc, N-acetylglucosamine, and glucosamine)
Metals and ions: K+ (activity is 85% lower in the absence of KCl as compared with reactions containing 200 mM KCl)
Inhibitors (-): N-acetyl-D-glucosamine, D-glucose, and D-glucosamine do not inhibit the reaction at 3-mM concentrations; UDP (2 mM, reduces activity by 50%); UDP-alpha-D-glucose (2 mM, reduces activity by 50%); UDP-alpha-N-acetyl-D-galactosamine (3 mM, reduces activity by 50%)
KM: 0.18 mM for NAD+ (pH 8.5, 37°C); 0.18 mM for UDP-N-acetyl-alpha-D-glucosamine (pH 8.5, 37°C)
kcat: 0.9 s-1 for UDP-N-acetyl-alpha-D-glucosamine (pH 8.5, 37°C); 0.99 s-1 for NAD+ (pH 8.5, 37°C)
kcat/KM: 5 mM-1 s-1 for UDP-N-acetyl-alpha-D-glucosamine (pH 8.5, 37°C); 5.5 mM-1 s-1 for NAD+ (pH 8.5, 37°C)
Function: physiological function (the enzyme is involved in the biosynthesis of glycan component sugars)
Subunits: octamer (8 * 39000, SDS-PAGE)
Molecular weight: 39000 Da (8 * 39000, SDS-PAGE); 305000 Da (gel filtration)
pH optimum: 8.5 (assay at)
Temperature optimum: 37 °C (assay at)
Storage: -80°C, stable for at least several weeks in 20% glycerol
Cloning: expression in Escherichia coli BL21(DE3)
Application: analysis (high-throughput chromatographic analysis of UDPGlcNAc in a complex matrix of deproteinized cell extract)
Names used: MMP0352 (locus name)